CRH (corticotropin releasing hormone)
Signalling relations curated in SPIKE. Organism: Homo sapiens.

- Upstream: ESR1 regulates (effect not stated) CRH by transcription regulation [Vamvakopoulos 1993, PMID 8408641]